Relations of Homo sapiens KCMF1 in Comparative Toxicogenomics Database, through Pathway Commons
Pathway Commons computed the links between genes from records about chemicals. Many just mean that two genes share a chemical or a treatment in the cited papers.

KCMF1 has its expression controlled by NOG [PMID 27188386].
KCMF1 has its state changed by AQP7 [PMID 11972053, 32406909]; AQP9 [PMID 11972053, 19341753, 32406909]; AS3MT [PMID 28537708, 32406909]; CTSL [PMID 23968587, 32406909]; GSTO1 [PMID 16930657, 32406909]; OGA; PNP [PMID 12928150, 19248796, 32406909]; SLCO1B1 [PMID 16479312, 32406909].
KCMF1 is affected by (-)-demecolcine [PMID 23649840]; 2,2',4,4'-Tetrabromodiphenyl ether [PMID 31675489]; 3,3',5,5'-tetrabromobisphenol A [PMID 31675489]; Delta(9)-tetrahydrocannabinol [PMID 18454173]; Lactic Acid [PMID 30851411]; N(alpha)-methyl-L-tryptophan [PMID 31054353]; Resveratrol [PMID 23557933]; Silver [PMID 26014281]; Vincristine [PMID 23649840]; acrylamide [PMID 32763439]; aflatoxin B1 [PMID 27153756]; arsenite(3-) [PMID 32406909]; bisphenol A [PMID 21786754, 25181051, 26063408, 30816183, 30903817, 31675489 and 2 more]; bortezomib [PMID 20977926]; caffeine [PMID 35688186]; carbamazepine [PMID 25979313]; cobalt dichloride [PMID 19320972, 19376846]; copper(II) sulfate [PMID 19549813]; cyclosporin A [PMID 19770486, 20106945]; decabromodiphenyl ether [PMID 31675489]; dorsomorphin [PMID 27188386]; enzyme inhibitor [PMID 23301498]; ethyl methanesulfonate [PMID 23649840]; formaldehyde [PMID 23649840]; ivermectin [PMID 32959892].
KCMF1 is affected by ketoconazole [PMID 36621641]; lead(0) [PMID 28903495]; leflunomide [PMID 28988120]; mercury dichloride [PMID 27188386]; methyl methanesulfonate [PMID 23649840]; methylmercury chloride [PMID 28001369]; phenobarbital [PMID 19159669]; sunitinib [PMID 31533062]; trichostatin A [PMID 24935251, 26272509, 27188386, 28542535]; urethane [PMID 28818685]; valproic acid [PMID 17963808, 23179753, 25979313, 29154799].
KCMF1 is in a complex with G3BP1.